Drug: Rezafungin acetate (USAN)
KEGG drug D11198
Also called: Rezzayo (TN)

Properties:
Formula: C63H85N8O17. C2H3O2
Exact mass: 1284.6166
Mol weight: 1285.43

Efficacy:
Antifungal

Diseases:
Candidemia and invasive candidiasis

Classification:
Anatomical Therapeutic Chemical (ATC) classification > J ANTIINFECTIVES FOR SYSTEMIC USE > J02 ANTIMYCOTICS FOR SYSTEMIC USE > J02A ANTIMYCOTICS FOR SYSTEMIC USE > J02AX Other antimycotics for systemic use > J02AX08 Rezafungin acetate
Antimicrobials > Antifungals > Cell membrane function inhibitor > Echinocandin
New drug approvals in the USA [br08319.html] > New molecular entities and new therapeutic biological products
New drug approvals in Europe [br08329.html] > European public assessment reports (EPAR) authorised medicine
New drug approvals in the USA, Europe and Japan [br08328.html] > Approval dates by FDA, EMA and PMDA

Comment:
Treatment of candidemia and invasive candiasis
ATC code: J02AX08
Chemical structure group: DG02946
Product (DG02946): D11198<US>

Cross-references:
CAS: 1631754-41-0
PubChem: 384585177
